Cucurbitadienol + [Reduced NADPH---hemoprotein reductase] + Oxygen <=> 11-Hydroxycucurbitadienol + [Oxidized NADPH---hemoprotein reductase] + H2O
KEGG reaction R12008

## Equation
Cucurbitadienol + [Reduced NADPH---hemoprotein reductase] + Oxygen <=> 11-Hydroxycucurbitadienol + [Oxidized NADPH---hemoprotein reductase] + H2O

## Compounds
* H2O (C00001, H2O)
* Oxygen (C00007, O2)
* [Reduced NADPH---hemoprotein reductase] (C03024)
* [Oxidized NADPH---hemoprotein reductase] (C03161)
* Cucurbitadienol (C19819, C30H50O)
* 11-Hydroxycucurbitadienol (C21842, C30H50O2)

## Substrate-product pairs
* Cucurbitadienol / 11-Hydroxycucurbitadienol (RC01218)

## Enzymes
* cucurbitadienol 11-hydroxylase (EC 1.14.14.71)

## Comment
* the first step of two-step reaction (see R12007, R12008+R12009)

## Cross-references
* RHEA: 55515
